# Module M20.18: lipopolysaccharide core region biosynthetic process

Organism: Pseudomonas aeruginosa PAO1
Source: Abasy Atlas
Method: natural decomposition of the regulatory network into locally independent modules

Genes:
- algC: phosphomannomutase
- algZ: alginate biosynthesis protein AlgZ/FimS

Enriched processes: lipopolysaccharide core region biosynthetic process (GO:0009244, q = 4.6e-02); GDP-mannose biosynthetic process (GO:0009298, q = 3.4e-02)
